Other reactions (pathway) (part 3 of 10)

ModelSEED model template for Gram-positive bacteria, version 7. Each reaction is followed by the functional roles that bring it into a model.

S-Adenosyl-L-methionine + [Ribulose-1,5-bisphosphate-carboxylase]-lysine <=> S-Adenosyl-homocysteine + H+ + [Ribulose-1,5-bisphosphate-carboxylase]-N6-methyl-L-lysine (rxn06871; conditional)
UDP-glucose + cis-p-Coumarate <=> UDP + 4'-O-beta-D-Glucosyl-cis-p-coumarate (rxn06897; conditional)
3-Chloro-cis,cis-muconate <=> Cl- + 4-Carboxymethylenebut-2-en-4-olide (rxn06910; conditional)
O2 + 2 Ethylenzene => 2 (S)-1-Phenylethanol (rxn06913; gapfilling)
Isopentenyldiphosphate + trans,trans,cis-Geranylgeranyl diphosphate => PPi + H+ + Dehydrodolichol diphosphate (rxn06932; gapfilling)
H2O + Formyl-L-methionyl peptide <=> Formate + H+ + Methionyl peptide (rxn06947; conditional)
2 NADPH + 2 O2 + H+ + Luteolin => 2 H2O + 2 NADP + Myricetin (rxn07115; conditional)
2 NADPH + 2 O2 + 2 H+ + Apigenin => 2 H2O + 2 NADP + Tricetin (rxn07116; conditional)
NADH + H+ + 3,5,7,9,11,13,15-Heptaoxo-hexadecanoyl-[acp] <=> NAD + 3,5,7,11,13,15-Heptaoxo-9-hydroxy-hexadecanoyl-[acp] (rxn07128; gapfilling)
NADH + H+ + 3,5,7,9,11,13,15-Heptaoxo-heptadecanoyl-[acp] <=> NAD + 3,5,7,11,13,15-Heptaoxo-9-hydroxy-heptadecanoyl-[acp] (rxn07129; gapfilling)
NADH + H+ + 3,5,7,9,11,13,15-Heptaoxo-octadecanoyl-[acp] <=> NAD + 3,5,7,11,13,15-Heptaoxo-9-hydroxy-octadecanoyl-[acp] (rxn07130; gapfilling)
NADH + H+ + 3,5,7,9,11,13,15,17,19-Nonaoxo-eicosanoyl-[acp] <=> NAD + 9-Hydroxy-3,5,7,11,13,15,17,19-nonaoxo-eicosanoyl-[acp] (rxn07136; gapfilling)
NADH + H+ + 3,5,7,9,11,13,15,17,19-Nonaoxo-henicosanoyl-[acp] <=> NAD + 9-Hydroxy-3,5,7,11,13,15,17,19-nonaoxo-henicosanoyl-[acp] (rxn07137; gapfilling)
NADH + H+ + 3,5,7,9,11,13,15,17,19-Nonaoxo-docosanoyl-[acp] <=> NAD + 9-Hydroxy-3,5,7,11,13,15,17,19-nonaoxo-docosanoyl-[acp] (rxn07138; gapfilling)
S-Adenosyl-L-methionine + Pyrrole-2-carboxyl-[pcp] <=> S-Adenosyl-homocysteine + H+ + 5-Methyl-pyrrole-2-carboxyl-[pcp] (rxn07153; gapfilling)
S-Adenosyl-L-methionine + beta-Keto-L-tyrosyl-[pcp] <=> S-Adenosyl-homocysteine + H+ + 3-Methyl-beta-keto-L-tyrosyl-[pcp] (rxn07157; gapfilling)
H2O + 1-Phosphatidyl-1D-myo-inositol 3,4-bisphosphate => Phosphate + H+ + Phosphatidylinositol 4-phosphate (rxn07174; conditional)
UDP-N-acetylglucosamine + 6-(alpha-D-Mannosyl)-beta-D-mannosyl-R <=> UDP + 6-(2-[N-Acetyl-beta-D-glucosaminyl]-alpha-D-mannosyl)-beta-D- mannosyl-R (rxn07222; conditional)
UDP-N-acetylglucosamine + beta-D-Mannosyl-R <=> UDP + 4-(N-Acetyl-beta-D-glucosaminyl)-beta-D-mannosyl-R (rxn07223; conditional)
UDP-N-acetylglucosamine + beta-D-Glucuronosyl-(1->4)-N-acetyl-alpha-D-glucosaminylproteoglycan <=> UDP + N-Acetyl-alpha-D-glucosaminyl-(1->4)-beta-D-glucuronosyl-(1->4)-N- acetyl-alpha-D-glucosaminylproteoglycan (rxn07239; conditional)
NADPH + O2 + H+ + Glyceocarpin => 2 H2O + NADP + Glyceollin (rxn07250; conditional)
NADH + H+ + Chinone <=> NAD + Quinol (rxn07251; conditional)
H+ + Chinone + Reduced nicotinamide riboside <=> Quinol + N-Ribosylnicotinamide (rxn07252; conditional)
H2O + 17-O-Acetylajmaline <=> Acetate + H+ + Ajmaline (rxn07344; conditional)
H2O + (9S,10S)-10-Hydroxy-9-(phosphonooxy)octadecanoate => Phosphate + H+ + (9S,10S)-9,10-Dihydroxyoctadecanoate (rxn07413; conditional)
H2O + cis-Stilbene oxide <=> (+)-(1R,2R)-1,2-Diphenylethane-1,2-diol (rxn07444; conditional)
Aliphatic aldoxime <=> H2O + Aliphatic nitrile (rxn07453; gapfilling)
2 ATP + NH3 + H2CO3 => 2 ADP + Phosphate + 2 H+ + Carbamoylphosphate (rxn07456; conditional)
H2O + Undecaprenyl phosphate alpha-L-Ara4FN <=> Formate + Undecaprenyl phosphate alpha-L-Ara4N (rxn07477; conditional)
2 NADPH + O2 + 2 H+ + 7,4'-Dihydroxyflavone => H2O + 2 NADP + 2,7,4'-Trihydroxyisoflavanone (rxn07528; conditional)
13(S)-HPOT <=> H2O + Etherolenic acid (rxn07661; gapfilling)
O2 + Eriodictyol chalcone => H2O + Bracteatin (rxn07795; conditional)
Naringin chalcone <=> Naringin (rxn07814; gapfilling)
H2O + trans-Zeatin riboside diphosphate => Phosphate + H+ + trans-Zeatin riboside monoiphosphate (rxn07853; gapfilling)
NADH + H+ + 2-Dehydro-D-gluconate <=> NAD + GLCN (rxn07967; gapfilling)
H2O + 4-Amino-2-methyl-5-diphosphomethylpyrimidine => Phosphate + 2 H+ + 4-Amino-5-phosphomethyl-2-methylpyrimidine (rxn07971; gapfilling)
NADPH + Acetoacetyl-ACP <=> NADP + (R)-3-Hydroxyacyl-[acyl-carrier protein] (rxn07994; gapfilling)
Undecaprenyl diphospho N-acetyl-glucosamine + UDP-N-acetyl-D-mannosaminouronate <=> UDP + Undecaprenyl-diphospho-N-acetylglucosamine-N-acetylmannosaminuronate (rxn08045; gapfilling)
  requires: Probable UDP-N-acetyl-D-mannosaminuronic acid transferase (EC 2.4.1.-) OR lipopolysaccharide N-acetylmannosaminouronosyltransferase (EC 2.4.1.180)
H2O + NADP + Propanal <=> NADPH + 2 H+ + Propionate (rxn08110; gapfilling)
H2O + NAD + Butanal <=> NADH + 2 H+ + Butyrate (rxn08111; gapfilling)
2 H2O + 2 H+ + Allantoate => CO2 + 2 NH3 + Ureidoglycolate (rxn08114; gapfilling)
NADH + H+ + Acetol <=> NAD + (R)-1,2-Propanediol (rxn08122; gapfilling)
  requires: Glycerol dehydrogenase (EC 1.1.1.6)
S-Adenosyl-L-methionine + 2-Demethylmenaquinol 8 <=> S-Adenosyl-homocysteine + H+ + Menaquinol 8 (rxn08130; gapfilling)
  requires: demethylmenaquinone methyltransferase (EC 2.1.1.163) AND demethylmenaquinone methyltransferase
H2O + NAD + AIR <=> NADH + 2 Formate + 4 H+ + 4-Amino-5-phosphomethyl-2-methylpyrimidine (rxn08131; gapfilling)
  requires: Phosphomethylpyrimidine synthase ThiC (EC 4.1.99.17)
H2O + H+ + L-Prolinylglycine <=> Glycine + L-Proline (rxn08133; gapfilling)
H2O + Bis(5'-adenosyl) pentaphosphate <=> ATP + ADP (rxn08137; conditional)
  requires: Bis(5'-nucleosyl)-tetraphosphatase, symmetrical (EC 3.6.1.41)
2 GSH + H+ + Arsenate <=> H2O + Oxidized glutathione + Arsenite (rxn08171; gapfilling)
  requires: Glutaredoxin 2 OR Arsenate reductase (EC 1.20.4.1)
NADP + L-Allothreonine <=> NADPH + H+ + L-2-Amino-acetoacetate (rxn08172; gapfilling)
  requires: NADP-dependent 3-hydroxy acid dehydrogenase YdfG (EC 1.1.1.381)
ATP + CoA + H+ + D-Carnitine => ADP + Phosphate + D-carnitinyl-CoA (rxn08260; gapfilling)
  requires: Crotonobetaine carnitine-CoA ligase (EC 6.3.2.-) OR Crotonobetaine--CoA ligase OR Carnitine--CoA ligase
3 H+ + H2CO3 + Cyanate => 2 CO2 + NH3 (rxn08277; gapfilling)
4-5-dihydroxy-2-3-pentanedione <=> H2O + H+ + 4-hydroxy-5-methyl-3-2H-furanone (rxn08340; gapfilling)
7,8-Dihydroneopterin 3'-triphosphate <=> dihydromonapterin-triphosphate (rxn08341; gapfilling)
H2O + O2 + 2,3-diketo5-methylthio-1-phosphopentane => Phosphate + Formate + 2 H+ + 4-methylthio 2-oxobutyrate (rxn08348; gapfilling)
3 H2O + 2 NAD + 2,3-diketo5-methylthio-1-phosphopentane => 2 NADH + Phosphate + Formate + 4 H+ + 4-methylthio 2-oxobutyrate (rxn08349; gapfilling)
NADP + D-Serine <=> NADPH + H+ + 2-Aminomalonate semialdehyde (rxn08371; gapfilling)
NADH + H+ + (2E)-Hexadecenoyl-[acp] <=> NAD + Palmitoyl-ACP (rxn08392; gapfilling)
NADPH + H+ + (2E)-Hexadecenoyl-[acp] <=> NADP + Palmitoyl-ACP (rxn08393; gapfilling)
(S)-3-Hydroxyoctadecanoyl-CoA <=> H2O + (2E)-Octadecenoyl-CoA (rxn08413; gapfilling)
ferric 2,3-dihydroxybenzoylserine <=> Fe+3 + 2,3-dihydroxybenzoylserine (rxn08480; gapfilling)
Formate + H+ => CO2 + H2 (rxn08518; gapfilling)
  requires: Formate hydrogenlyase subunit 5 AND Formate hydrogenlyase subunit 3 AND Formate hydrogenlyase subunit 4 AND Formate hydrogenlyase subunit 2 AND Formate hydrogenlyase subunit 6 AND Formate hydrogenlyase subunit 7
psicoselysine <=> fructoselysine (rxn08531; gapfilling)
  requires: Fructoselysine 3-epimerase
NAD + L-Galactonate <=> NADH + H+ + D-Tagaturonate (rxn08575; gapfilling)
beta D-Galactose <=> Galactose (rxn08582; gapfilling)
GDP-4-dehydro-D-rhamnose <=> GDP-4-oxo-L-fucose (rxn08597; gapfilling)
ATP + GDP => AMP + 2 H+ + Guanosine 3',5'-bis(diphosphate) (rxn08598; gapfilling)
H2O + GDP-mannose <=> GDP + D-Mannose (rxn08599; gapfilling)
  requires: GDP-mannose mannosyl hydrolase (EC 3.6.1.-) OR GDP-mannose mannosyl hydrolase
H2O + Glycerophosphoserine <=> L-Serine + H+ + Glycerol-3-phosphate (rxn08668; gapfilling)
  requires: Glycerophosphoryl diester phosphodiesterase (EC 3.1.4.46)
H2O + GTP + H+ => NH3 + XTP (rxn08679; gapfilling)
NAD + (S)-3-Hydroxyoctadecanoyl-CoA <=> NADH + H+ + 3-Oxostearoyl-CoA (rxn08700; gapfilling)
NADPH + H+ + 2-Aceto-2-hydroxybutanoate <=> NADP + 2,3-Dihydroxy-3-methylvalerate (rxn08764; gapfilling)
5 H+ + Palmitate + core oligosaccharide lipid A <=> H2O + hepta-acylated core oligosaccharide lipid A (rxn08789; gapfilling)
  requires: Lipid A acylation protein PagP, palmitoyltransferase
3 H+ + Palmitate + kdo2-lipid a <=> H2O + hepta-acylated KDO(2)-lipid (A) (rxn08790; gapfilling)
  requires: Lipid A acylation protein PagP, palmitoyltransferase
H2O + 2(alpha-D-Mannosyl-6-phosphate)-D-glycerate <=> H+ + Glycerate + D-mannose-6-phosphate (rxn08884; conditional)
two linked disacharide pentapeptide murein units (uncrosslinked, middle of chain) <=> D-Alanine + two disacharide linked murein units, pentapeptide crosslinked tetrapeptide (A2pm->D-ala) (middle of chain) (rxn08887; gapfilling)
two linked disacharide pentapeptide murein units (uncrosslinked, middle of chain) <=> Ala-Ala + two disacharide linked murein units, pentapeptide corsslinked tripeptide (A2pm->A2pm) (middle of chain) (rxn08888; gapfilling)
three linked disacharide pentapeptide murein units (uncrosslinked, middle of chain) <=> 2 D-Alanine + three disacharide linked murein units (pentapeptide crosslinked tetrapeptide (A2pm->D-ala) tetrapeptide corsslinked tetrapeptide (A2pm->D-ala)) (middle of chain) (rxn08889; gapfilling)
H2O + two linked disacharide pentapeptide murein units (uncrosslinked, middle of chain) <=> D-Alanine + two linked disacharide pentapeptide and tetrapeptide murein units (uncrosslinked, middle of chain) (rxn08892; gapfilling)
H2O + two linked disacharide pentapeptide murein units (uncrosslinked, middle of chain) <=> Ala-Ala + two linked disacharide pentapeptide and tripeptide murein units (uncrosslinked, middle of chain) (rxn08928; gapfilling)
H2O + O2 + N-Methyltryptophan => H2O2 + Formaldehyde + L-Tryptophan (rxn08965; gapfilling)
H2O + 2-Acetamido-5-oxopentanoate <=> Acetate + L-Glutamate5-semialdehyde (rxn08968; gapfilling)
H2O + XTP => Phosphate + H+ + XDP (rxn09012; gapfilling)
  requires: Inosine/xanthosine triphosphatase (EC 3.6.1.-) OR Inosine/xanthosine triphosphatase
H2O + TTP => PPi + 2 H+ + dTMP (rxn09014; gapfilling)
  requires: Nucleoside triphosphate pyrophosphohydrolase MazG (EC 3.6.1.8)
0.5 O2 + 2-Octaprenyl-6-methoxyphenol => 2-Octaprenyl-6-methoxy-1,4-benzoquinol (rxn09042; gapfilling)
3 H2O + 2 ATP + NAD + 2-Octaprenyl-6-methoxyphenol => NADH + 2 ADP + 2 Phosphate + 3 H+ + 2-Octaprenyl-6-methoxy-1,4-benzoquinol (rxn09043; gapfilling)
0.5 O2 + 2-Octaprenylphenol => 2-Octaprenyl-6-hydroxyphenol (rxn09044; gapfilling)
3 H2O + 2 ATP + NAD + 2-Octaprenylphenol => NADH + 2 ADP + 2 Phosphate + 3 H+ + 2-Octaprenyl-6-hydroxyphenol (rxn09045; gapfilling)
ATP + Phosphate <=> ADP + PPi (rxn09176; gapfilling)
  requires: Polyphosphate kinase (EC 2.7.4.1)
H2O + Phosphonate => Phosphate + H+ + H2 (rxn09184; gapfilling)
H2O + L-Threonine phosphate => Phosphate + L-Threonine (rxn09212; gapfilling)
4 H+ + dTDP-rhamnose + kdo-phospho-heptosyl-phospho-heptosyl-heptosyl-kdo2-lipidA <=> dTDP + inner core oligosaccharide lipid A (rxn09225; conditional)
  requires: Lipopolysaccharide core biosynthesis protein RfaS
(2E)-Decenoyl-[acp] <=> cis-dec-3-enoyl-[acyl-carrier protein] (rxn09280; gapfilling)
ATP + Dephospho-CoA => Adenine + 2'-(5''-triphosphoribosyl)-3'-dephospho-CoA (rxn09320; conditional)
H2O + Phosphotyrosine => Phosphate + H+ + L-Tyrosine (rxn09336; gapfilling)
H2O + UDP-N-acetylglucosamine <=> 2 H+ + UMP + N-Acetyl-D-glucosamine1-phosphate (rxn09341; gapfilling)
2 H2O + O2 + Urate => CO2 + H2O2 + H+ + Allantoin (rxn09370; gapfilling)
NAD + D-Gulitol <=> NADH + H+ + L-Sorbose (rxn09395; gapfilling)
Amylose <=> Glycogen (rxn09399; gapfilling)
2-Methylcitrate <=> Pyruvate + Succinate (rxn09402; gapfilling)
NADH + H+ + L-Glutamyl 5-phosphate => NAD + Phosphate + L-Glutamate5-semialdehyde (rxn09412; gapfilling)
Succinate + Ubiquinone-6 <=> Fumarate + Ubiquinol-6 (rxn09417; gapfilling)
Glycine + H+ + Lipoamide => CO2 + S-aminomethyldihydrolipoamide (rxn09499; gapfilling)
GDP-mannose + Man-beta1->4GlcNAc-beta1->4GlcNAc-PP-Dol <=> GDP + alpha-D-mannosyl-beta-D-mannosyl-diacylchitobiosyldiphosphodolichol (rxn09507; gapfilling)
NADH + H+ + Ubiquinone-6 <=> NAD + Ubiquinol-6 (rxn09523; gapfilling)
H2O + CoA <=> Adenosine 3-5-bisphosphate + 2 H+ + Phosphopantetheine (rxn09532; gapfilling)
H2O + 3',5'-Cyclic IMP <=> H+ + IMP (rxn09560; gapfilling)
H2O + 3',5'-Cyclic dAMP <=> H+ + dAMP (rxn09561; gapfilling)
2 H2O + 0.5 O2 + NH3 + Pyridoxal => 2 H2O2 + PM (rxn09566; gapfilling)
H+ + 3-Octaprenyl-4-hydroxybenzoate (5 repeating units) => CO2 + 2-Octaprenylphenol (5 repeating units) (rxn09569; gapfilling)
UTP + Mevalonic acid => UDP + H+ + 5-phosphomevalonate (rxn09614; gapfilling)
CTP + Mevalonic acid => H+ + CDP + 5-phosphomevalonate (rxn09616; gapfilling)
3 NADPH + 3 O2 + 2 H+ + Lanosterol => 4 H2O + 3 NADP + Formate + 4,4-dimethylcholesta-8,14,24-trienol (rxn09617; gapfilling)
NAD + zymosterol intermediate 1 => NADH + CO2 + zymosterol intermediate 2 (rxn09625; gapfilling)
H2O + NADP + Indoleacetaldehyde <=> NADPH + 2 H+ + Indoleacetate (rxn09882; gapfilling)
S-Adenosyl-L-methionine + Cytosine <=> S-Adenosyl-homocysteine + H+ + 5-Methylcytosine (rxn09888; gapfilling)
ATP + 2 Glycine => ADP + Phosphate + H+ + Glycylglycine (rxn09897; gapfilling)
Starch <=> Dextrin (rxn09952; gapfilling)
H2O + NAD + Decanal <=> NADH + 2 H+ + Decanoate (rxn09956; gapfilling)
H2O + NAD + undecanal <=> NADH + 2 H+ + undecanoate (rxn09957; gapfilling)
H2O + NAD + Dodecanal <=> NADH + 2 H+ + ddca (rxn09958; gapfilling)
H2O + NAD + Tridecanal <=> NADH + 2 H+ + Tridecanoate (rxn09959; gapfilling)
H2O + NAD + tetradecanal <=> NADH + 2 H+ + Myristic acid (rxn09960; gapfilling)
H2O + NAD + heptadecanal <=> NADH + 2 H+ + heptadecanoate (C17:0) (rxn09963; gapfilling)
H2O + NAD + Octadecanal <=> NADH + 2 H+ + ocdca (rxn09964; gapfilling)
H2O + NAD + Propanal <=> NADH + 2 H+ + Propionate (rxn09967; gapfilling)
H2O + NAD + pentanal <=> NADH + 2 H+ + Valerate (rxn09972; gapfilling)
H2O + NAD + hexanal <=> NADH + 2 H+ + Hexanoate (rxn09973; gapfilling)
H2O + NAD + Heptanal <=> NADH + 2 H+ + HPA (rxn09974; gapfilling)
H2O + NAD + octanal <=> NADH + 2 H+ + octanoate (rxn09975; gapfilling)
H2O + NAD + nonanal <=> NADH + 2 H+ + Nonanoate (rxn09977; gapfilling)
3 O2 + Heme => 2 H+ + Heme D (rxn10002; gapfilling)
3 O2 + Pimelate => 2 H2O + Pyruvate + Oxaloacetate + H+ (rxn10008; gapfilling)
O2 + hemeO => H2O + hemeA (rxn10048; gapfilling)
H2O + ATP + CO2 + AIR => ADP + Phosphate + 2 H+ + 5'-Phosphoribosyl-4-carboxy-5-aminoimidazole (rxn10053; gapfilling)
H2O + CMP + H+ <=> NH3 + UMP (rxn10054; gapfilling)
NAD + Dihydrodipicolinate <=> NADH + H+ + Dipicolinate (rxn10061; gapfilling)
Undecaprenyl-diphospho-N-acetylmuramoyl--N-acetylglucosamine-L-ala-D-glu-meso-2-6-diaminopimeloyl-D-ala-D-ala <=> Bactoprenyl diphosphate + PeptidoglycansubunitofEscherichiacoli (rxn10076; gapfilling)
acyl-glycerophosphoethanolamine + Phospatidylglycerol (Ecoli) <=> Glycerophosphoethanolamine + acyl phosphatidylglycerol (rxn10085; gapfilling)
acyl-glycerophosphocholine + Phospatidylglycerol (Ecoli) <=> Glycerophosphocholine + acyl phosphatidylglycerol (rxn10086; gapfilling)
acyl-glycerophosphoglycerol + Phospatidylglycerol (Ecoli) <=> Glycerophosphoglycerol + acyl phosphatidylglycerol (rxn10087; gapfilling)
H2O + ATP + Cbl => Phosphate + PPi + 2 H+ + Calomide (rxn10091; gapfilling)
S-Adenosyl-L-methionine + 2-Demethylmenaquinone 8 => S-Adenosyl-homocysteine + H+ + Menaquinone 8 (rxn10094; conditional)
  requires: Ubiquinone/menaquinone biosynthesis methyltransferase UbiE (EC 2.1.1.-)
H+ + phosphatidylserine (Ecoli) => CO2 + Phosphatidylethanolamine (Ecoli) (rxn10110; gapfilling)
0.004866 Palmitoyllipoteichoic acid (n=24), linked, unsubstituted + 0.001122 Myristoyllipoteichoic acid (n=24), linked, unsubstituted + 0.001761 Stearoyllipoteichoic acid (n=24), linked, unsubstituted + 0.003687 Isoheptadecanoyllipoteichoic acid (n=24), linked, unsubstituted + 0.008667 Anteisoheptadecanoyllipoteichoic acid (n=24), linked, unsubstituted + 0.0005365 Isotetradecanoyllipoteichoic acid (n=24), linked, unsubstituted + 0.009356 Isopentadecanoyllipoteichoic acid (n=24), linked, unsubstituted + 0.01585 Anteisopentadecanoyllipoteichoic acid (n=24), linked, unsubstituted + 0.002264 Isohexadecanoyllipoteichoic acid (n=24), linked, unsubstituted + 0.002269 Palmitoyllipoteichoic acid (n=24), linked, glucose substituted + 0.0005201 Myristoyllipoteichoic acid (n=24), linked, glucose substituted + 0.0008257 Stearoyllipoteichoic acid (n=24), linked, glucose substituted + 0.001724 Isoheptadecanoyllipoteichoic acid (n=24), linked, glucose substituted + 0.004053 Anteisoheptadecanoyllipoteichoic acid (n=24), linked, glucose substituted + 0.0002488 Isotetradecanoyllipoteichoic acid (n=24), linked, glucose substituted + 0.00435 Isopentadecanoyllipoteichoic acid (n=24), linked, glucose substituted + 0.00737 Anteisopentadecanoyllipoteichoic acid (n=24), linked, glucose substituted + 0.001056 Isohexadecanoyllipoteichoic acid (n=24), linked, glucose substituted + 0.002032 Palmitoyllipoteichoic acid (n=24), linked, N-acetyl-D-glucosamine + 0.0004655 Myristoyllipoteichoic acid (n=24), linked, N-acetyl-D-glucosamine + 0.0007401 Stearoyllipoteichoic acid (n=24), linked, N-acetyl-D-glucosamine + 0.001545 Isoheptadecanoyllipoteichoic acid (n=24), linked, N-acetyl-D-glucosamine + 0.003631 Anteisoheptadecanoyllipoteichoic acid (n=24), linked, N-acetyl-D-glucosamine + 0.0002227 Isotetradecanoyllipoteichoic acid (n=24), linked, N-acetyl-D-glucosamine + 0.003895 Isopentadecanoyllipoteichoic acid (n=24), linked, N-acetyl-D-glucosamine + 0.006599 Anteisopentadecanoyllipoteichoic acid (n=24), linked, N-acetyl-D-glucosamine + 0.0009457 Isohexadecanoyllipoteichoic acid (n=24), linked, N-acetyl-D-glucosamine + 0.006441 Palmitoyllipoteichoic acid (n=24), linked, D-alanine substituted + 0.00148 Myristoyllipoteichoic acid (n=24), linked, D-alanine substituted + 0.002339 Stearoyllipoteichoic acid (n=24), linked, D-alanine substituted + 0.004889 Isoheptadecanoyllipoteichoic acid (n=24), linked, D-alanine substituted + 0.01149 Anteisoheptadecanoyllipoteichoic acid (n=24), linked, D-alanine substituted + 0.0007078 Isotetradecanoyllipoteichoic acid (n=24), linked, D-alanine substituted + 0.01236 Isopentadecanoyllipoteichoic acid (n=24), linked, D-alanine substituted + 0.02094 Anteisopentadecanoyllipoteichoic acid (n=24), linked, D-alanine substituted + 0.002997 Isohexadecanoyllipoteichoic acid (n=24), linked, D-alanine substituted <=> Lipoteichoic acid content (rxn10200; gapfilling)
H2O + 1,2-diisoheptadecanoyl-sn-glycerol 3-phosphate => Phosphate + H+ + 1,2-Diisoheptadecanoyl-sn-glycerol (rxn10238; gapfilling)
H2O + 1,2-dianteisoheptadecanoyl-sn-glycerol 3-phosphate => Phosphate + H+ + 1,2-Dianteisoheptadecanoyl-sn-glycerol (rxn10239; gapfilling)
H2O + 1,2-diisotetradecanoyl-sn-glycerol 3-phosphate => Phosphate + H+ + 1,2-Diisotetradecanoyl-sn-glycerol (rxn10240; gapfilling)
H2O + 1,2-diisopentadecanoyl-sn-glycerol 3-phosphate => Phosphate + H+ + 1,2-Diisopentadecanoyl-sn-glycerol (rxn10241; gapfilling)
H2O + 1,2-dianteisopentadecanoyl-sn-glycerol 3-phosphate => Phosphate + H+ + 1,2-Dianteisopentadecanoyl-sn-glycerol (rxn10242; gapfilling)
H2O + 1,2-diisohexadecanoyl-sn-glycerol 3-phosphate => Phosphate + H+ + 1,2-Diisohexadecanoyl-sn-glycerol (rxn10243; gapfilling)
UDP-glucose + Diglucosyl-1,2 dipalmitoylglycerol <=> UDP + Triglucosyl-1,2 dipalmitoylglycerol (rxn10244; gapfilling)
UDP-glucose + Diglucosyl-1,2 dimyristoylglycerol <=> UDP + Triglucosyl-1,2 dimyristoylglycerol (rxn10245; gapfilling)
UDP-glucose + Diglucosyl-1,2 distearoylglycerol <=> UDP + Triglucosyl-1,2 distearoylglycerol (rxn10246; gapfilling)
UDP-glucose + Diglucosyl-1,2 diisoheptadecanoylglycerol <=> UDP + Triglucosyl-1,2 diisoheptadecanoylglycerol (rxn10247; gapfilling)
UDP-glucose + Diglucosyl-1,2 dianteisoheptadecanoylglycerol <=> UDP + Triglucosyl-1,2 dianteisoheptadecanoylglycerol (rxn10248; gapfilling)
UDP-glucose + Diglucosyl-1,2 diisotetradecanoylglycerol <=> UDP + Triglucosyl-1,2 diisotetradecanoylglycerol (rxn10249; gapfilling)
UDP-glucose + Diglucosyl-1,2 diisopentadecanoylglycerol <=> UDP + Triglucosyl-1,2 diisopentadecanoylglycerol (rxn10250; gapfilling)
UDP-glucose + Diglucosyl-1,2 dianteisopentadecanoylglycerol <=> UDP + Triglucosyl-1,2 dianteisopentadecanoylglycerol (rxn10251; gapfilling)
UDP-glucose + Diglucosyl-1,2 diisohexadecanoylglycerol <=> UDP + Triglucosyl-1,2 diisohexadecanoylglycerol (rxn10252; gapfilling)
Amylose <=> Maltopentaose (rxn10348; gapfilling)
ATP + CoA + fa1 => PPi + AMP + Iso-C14:0 CoA (rxn10404; gapfilling)
ATP + CoA + fa4 => PPi + AMP + Anteiso-C15:0 CoA (rxn10405; gapfilling)
ATP + CoA + fa3 => PPi + AMP + Iso-C15:0 CoA (rxn10406; gapfilling)
ATP + CoA + fa6 => PPi + AMP + Iso-C16:0 CoA (rxn10407; gapfilling)
ATP + CoA + fa12 => PPi + AMP + Anteiso-C17:0 CoA (rxn10408; gapfilling)
ATP + CoA + fa11 => PPi + AMP + Iso-C17:0 CoA (rxn10409; gapfilling)
4-ketofructose 1,6-bisphosphate => Phosphate + 4,5-diketo-6-deoxyfructose 1-phosphate (rxn10422; gapfilling)
H2O + N-Acetyl-D-glucosaminyl archaetidylinositol <=> Acetate + glucosaminyl archaetidyl-myo-inositol (rxn10431; gapfilling)
NAD + (S)-2-Hydroxyglutarate <=> NADH + 2-Oxoglutarate + H+ (rxn10432; conditional)
ATP + 1-Aminopropan-2-ol => ADP + H+ + (R)-1-Aminopropan-2-yl phosphate (rxn10439; gapfilling)
8 NADPH + 8 H+ + 2,3-di-O-geranyl-sn-glycero-1-phospho-myo-inositol <=> 8 NADP + 2,3-O-phytanyl-sn-glycero-1-phospho-myo-inositol (rxn10442; gapfilling)
8 NADPH + 8 H+ + 2,3-di-O-geranylgeranyl-sn-glyceroserine <=> 8 NADP + 2,3-O-phytanyl-sn-glycero-1-phosphoserine (rxn10444; gapfilling)
CTP + 2-O-(3'-hydroxy)geranyl-3-O-geranyl-sn-glycerol => PPi + CDP-2-O-(3'-hydroxy)geranyl-3-O-geranyl-sn-glycerol (rxn10457; gapfilling)
NADPH + NH3 + 2 H+ + tetrahydrodipicolinate <=> NADP + meso-2,6-Diaminopimelate (rxn10484; gapfilling)
Geranylgeranyl diphosphate + (S)-3-O-geranylgeranylglyceryl phosphate => PPi + H+ + digeranylgeranylglyceryl phosphate (rxn10485; gapfilling)
2-Amino-4-hydroxy-6-hydroxymethyl-7-8-dihydropteridinediphosphate + 4-(B-D-ribofuranosyl)aminobenzene 5'-phosphate => PPi + H+ + 7,8-dihydropterin-6-ylmethyl-4-(B-D-ribofuranosyl) aminobenzene 5'-phosphate (rxn10491; gapfilling)
Isopentenyldiphosphate + methyl-3-hydroxyl diphosphate => PPi + H+ + 3-hydroxy-geranyl diphsophate (rxn10498; gapfilling)
H2O + NAD + 3,7-dideoxy-D-threo-hepto-2-amino-6-ulosonate <=> NADH + NH3 + H+ + 3,7-dideoxy-D-threo-hepto-2,6-diulosonate (rxn10501; gapfilling)
NADH + 2 H+ + coenzyme F390 precursor 1 <=> NAD + coenzyme F430 precursor 2 (rxn10509; gapfilling)
H2O + 7,8-dihydropterin-6-ylmethyl-1-(4-aminophenyl)-1-deoxy-D-ribitol 5'-phosphate => Phosphate + 7,8-dihydropterin-6-ylmethyl-1-(4-aminophenyl)-1-deoxy-D-ribitol (rxn10545; gapfilling)
ATP + 7,8-dihydropterin-6-ylmethyl-1-(4-aminophenyl)-1-deoxy-5-[1-A-D-ribofuranosyl 5'-phosphate]-D-ribitol => ADP + 7,8-dihydropterin-6-ylmethyl-1-(4-aminophenyl)-1-deoxy-5-[1-A-D-ribofuranosyl 5'-diphosphate]-D-ribitol (rxn10547; gapfilling)
S-Adenosyl-L-methionine + didemethylated 7,8-dihydromethanopterin <=> S-Adenosyl-homocysteine + H+ + monomethylated 7,8-dihydromethanoterin (rxn10550; gapfilling)
7 NADPH + 7 H+ + 2-O-(3'hydroxy)geranyl-3-O-geranyl-sn-glycero-1-phospho-myo-inositol <=> 7 NADP + 2-O-(3'-hydroxyl)phytanyl-3-O-phytanyl-sn-glycero-1-phospho-myo-inositol (rxn10555; gapfilling)
7 NADPH + 7 H+ + 2-O-(3'-hydroxy)geranyl-3-O-geranyl-sn-glyceroserine <=> 7 NADP + 2-O-(3'-hydroxy)phytanyl-3-O-phytanyl-sn-glycero-l-phosphoserine (rxn10556; gapfilling)
H2O + L-Carnosine <=> beta-Alanine + L-Histidine (rxn10579; gapfilling)
H2O + L-sulfolactyl phosphate => Phosphate + L-sulfolactate (rxn10592; gapfilling)
H2O + N1-(5-Phospho-alpha-D-ribosyl)-5-hydroxybenzimidazole => Phosphate + N1-(alpha-D-ribosyl)-5-hydroxybenzimidazole (rxn10597; gapfilling)
Co2+ + Precorrin 2 <=> 5 H+ + Cobalt-precorrin 2 (rxn10600; gapfilling)
NAD + (-)threo-iso(homo)2citrate => NADH + CO2 + 2-oxoheptanedioic acid (rxn10610; gapfilling)
NAD + (-)threo-iso(homo)3citrate => NADH + CO2 + 2-oxooctanedioic acid (rxn10611; gapfilling)
NAD + Precorrin 2 <=> NADH + 2 H+ + sirohydrochlorin 2 (rxn10621; gapfilling)
S-Adenosyl-L-methionine + cyclopropanated alpha meroacid ACP (1 cyclopropane ring) <=> S-Adenosyl-homocysteine + H+ + cyclopropanated alpha meroacid ACP (2 cyclopropane rings) (rxn10641; gapfilling)
H2O + S-Adenosyl-L-methionine + methoxy meroacid ACP <=> S-Adenosyl-homocysteine + H+ + methyl hydroxy methoxy meroacid ACP (rxn10649; gapfilling)
S-Adenosyl-L-methionine + methyl hydroxy keto meroacid ACP (1 cyclopropane ring) <=> S-Adenosyl-homocysteine + H+ + cyclopropanated methyl hydroxy keto meroacid ACP (1 cyclopropane ring) (rxn10660; gapfilling)
S-Adenosyl-L-methionine + methoxy meroacid ACP <=> S-Adenosyl-homocysteine + H+ + cyclopropanated methoxy-meroacid ACP (1 cyclopropane ring) (rxn10662; gapfilling)
S-Adenosyl-L-methionine + cyclopropanated keto-meroacid ACP (1 cyclopropane ring) <=> S-Adenosyl-homocysteine + H+ + cyclopropanated keto-meroacid ACP (2 cyclopropane rings) (rxn10668; gapfilling)
5-phosphoarabinose pyrophosphate <=> H+ + PRPP (rxn10693; gapfilling)
2 NADPH + 3 H+ + D-methylmalonyl-CoA + Arachidic acid => H2O + 2 NADP + CoA + CO2 + methyl behenic acid (rxn10705; gapfilling)
ATP + CoA + Arachidic acid => PPi + AMP + H+ + arachidyl coenzyme A (rxn10706; gapfilling)
Undecaprenyl diphospho N-acetyl-glucosamine + dTDP-rhamnose <=> dTDP + rhamanosyl-N-acetylglucosamyl-undecaprenyl diphosphate (rxn10707; gapfilling)
ATP + CoA + phenol palmitic acid => PPi + AMP + phenol palmitic coenzyme A (rxn10709; gapfilling)
2 NADPH + 3 H+ + D-methylmalonyl-CoA + methyl arachidic acid => H2O + 2 NADP + CoA + CO2 + di-methyl behenic acid (rxn10722; gapfilling)
10 NADPH + 14 H+ + 2 Malonyl-CoA + 2 D-methylmalonyl-CoA + eicosanoyl-ACP => 5 H2O + 10 NADP + 4 CoA + 2 CO2 + phthiocerol precursor bound ACP (rxn10723; gapfilling)
NADPH + O2 + H+ + UDP-MurNAc => H2O + NADP + UDP-N-glycolylmuramate (rxn10761; gapfilling)
ATP + CoA + Formate => PPi + AMP + Formyl-CoA (rxn10804; gapfilling)
NAD + mycothiol conjugated methanol <=> NADH + H+ + mycothiol conjugated aldehyde (rxn10805; gapfilling)
H2O + bimane conjugated mycothiol (mtb) <=> acetyl-cystine-bimane + 1D-myo-inositol 2-deoxy-D-glucopyranoside (rxn10809; gapfilling)
Maltoheptaose <=> maltooligosyltrehalose (rxn10815; gapfilling)
2 O2 + phthiocol (reduced) => 3 H+ + 2 O2- + phthiocol (oxidized) (rxn10843; gapfilling)
2 NADH + 3 H+ + 1-4-Dihydroxy-2-naphthoate <=> 2 H2O + 2 NAD + Menadione (rxn10844; gapfilling)
S-Adenosyl-L-methionine + 2-Demethylmenaquinone6 <=> S-Adenosyl-homocysteine + H+ + Menaquinone6 (rxn10845; gapfilling)
NAD + phthiocol (reduced) <=> NADH + 2 H+ + phthiocol (oxidized) (rxn10847; gapfilling)
2 NADPH + 3 H+ + 1-4-Dihydroxy-2-naphthoate <=> 2 H2O + 2 NADP + Menadione (rxn10848; gapfilling)
NADP + phthiocol (reduced) <=> NADPH + 2 H+ + phthiocol (oxidized) (rxn10850; gapfilling)
H2O + Lactose-6-phosphate <=> D-Glucose + 6-Phospho-D-galactose (rxn10852; gapfilling)
H2O + NADP + Octopine <=> NADPH + Pyruvate + L-Arginine + H+ (rxn10869; gapfilling)
ATP + Spectinomycin => PPi + H+ + 3''-Adenylylspectinomycin (rxn10886; gapfilling)
2 H2O + UDP-N-acetylglucosamine => Phosphate + 2 H+ + UMP + N-Acetyl-D-glucosamine (rxn10887; gapfilling)
UTP + D-Glucosamine1-phosphate => PPi + UDP-glucosamine (rxn10996; gapfilling)
H2O + Cystathionine <=> NH3 + 2-Oxobutyrate + Cysteine (rxn11079; gapfilling)
H+ + L-Malate => CO2 + L-Lactate (rxn11132; gapfilling)
H2O + H+ + Methacrylyl-CoA <=> 3-Hydroxyisobutyryl-CoA (rxn11152; gapfilling)
L-Arabinose <=> beta-L-Arabinose (rxn11289; gapfilling)
Maltose <=> beta-Maltose (rxn11291; gapfilling)
H2O + Xylobiose <=> 2 Xylose (rxn11293; gapfilling)
GDP-mannose + DMAPP <=> GDP + M_Polyprenyl_mannose (rxn11358; gapfilling)
H2O + M_Crotonyl_Coa <=> M_3_Hydroxybutyryl_CoA (rxn11380; gapfilling)
H2O + cDPG <=> DPG (rxn11411; gapfilling)
H2O + Dolichyl phosphate D-mannose <=> D-Mannose + Dolichyl phosphate (rxn11553; conditional)
NAD + D-Apiitol <=> NADH + H+ + D-Apiose (rxn11570; conditional)
UDP-glucose + Gibberellin 1 <=> UDP + 2 H+ + Gibberellin 2-O-beta-D-glucoside (rxn11572; gapfilling)
GDP-mannose + Glucomannan <=> GDP + Glucomannan longer by one mannose unit (rxn11575; conditional)
H2O + Aryl dialkyl phosphate <=> H+ + Phenol + Dialkyl phosphate (rxn11584; conditional)
H+ + Benzylpenicilloic acid <=> H2O + Penicillin G (rxn11599; conditional)
NAD + Vomifoliol <=> NADH + H+ + Dehydrovomifoliol (rxn11605; conditional)
S-Adenosyl-L-methionine + N-Benzoyl-4-hydroxyanthranilate <=> S-Adenosyl-homocysteine + H+ + N-Benzoyl-4-methoxyanthranilate (rxn11606; gapfilling)
H2O2 + 1,2-Bis(3,4-dimethoxyphenyl)propane-1,3-diol <=> H2O + Veratraldehyde + 1-(3,4-Dimethoxyphenyl)ethane-1,2-diol (rxn11608; conditional)
NADPH + O2 + H+ + 5-Cholestene => H2O + NADP + 5,6alpha-Epoxy-5alpha-cholestane (rxn11621; conditional)
H+ + Aquacobalamin + 2-Hydroxypropylphosphonate <=> H2O + Phosphonoacetaldehyde + Methylcobalamin (rxn11649; gapfilling)
NAD + 4-(Phosphonooxy)-threonine => NADH + CO2 + 3-Amino-2-oxopropyl phosphate (rxn11663; conditional)
  requires: 4-hydroxythreonine-4-phosphate dehydrogenase (EC 1.1.1.262)
NADPH + O2 + 2 H+ + N-Hydroxy-L-tyrosine => 2 H2O + NADP + CO2 + (Z)-4-Hydroxyphenylacetaldehyde-oxime (rxn11673; conditional)
3 O2 + 6-(2-Amino-2-carboxyethyl)-7,8-dioxo-1,2,3,4,7,8-hexahydroquinoline- 2,4-dicarboxylate => 2 H2O + 2 H2O2 + H+ + Pyrroloquinoline-quinone (rxn11680; conditional)
NADP + 1,5-Anhydro-D-mannitol <=> NADPH + H+ + 1,5-Anhydro-D-fructose (rxn11728; conditional)
D-Allothreonine <=> Glycine + Acetaldehyde (rxn11730; conditional)
NAD + 2-Hydroxyglutarate <=> NADH + 2-Oxoglutarate + H+ (rxn11732; conditional)
NADPH + O2 + H+ + Marmesin => 2 H2O + NADP + Acetone + Ficusin (rxn11741; conditional)
2 NADP + Tetrahydrobiopterin <=> 2 NADPH + 2 H+ + 6-Pyruvoyltetrahydropterin (rxn11742; conditional)
H2O + 2 O2 + Choline => 2 H2O2 + H+ + BET (rxn11744; conditional)
S-Adenosyl-L-methionine + Mercaptopurine <=> S-Adenosyl-homocysteine + H+ + 6-Methylmercaptopurine (rxn11764; gapfilling)
Ribose <=> beta-D-Ribofuranose (rxn11775; conditional)
UDP-glucose + N6-Alkylaminopurine <=> UDP + N6-Alkylaminopurine-9-beta-D-glucoside (rxn11880; conditional)
2 (R)-3-Hydroxybutanoyl-CoA + ((R)-3-Hydroxybutanoyl)(n-2) => 2 CoA + Poly-beta-hydroxybutyrate (rxn11920; gapfilling)
H2O + Glycerol 1,2-cyclic phosphate <=> DL-Glyceryl 1-phosphate (rxn11961; conditional)
O2 + 4-Coumarate => H2O + Caffeoquinone (rxn11971; conditional)
UDP + beta-L-Arabinose 1-phosphate => Phosphate + UDP-L-arabinose (rxn11974; gapfilling)
H+ + 3-Carbamoyl-2-phenylpropionaldehyde => CO2 + NH3 + Atropaldehyde (rxn12036; gapfilling)
Geranyldiphosphate => PPi + H+ + Car-3-ene (rxn12057; gapfilling)
2 S-Adenosyl-L-methionine + XAN <=> 2 S-Adenosyl-homocysteine + 2 H+ + Theophylline (rxn12060; gapfilling)
S-Adenosyl-L-methionine + Anhalonidine <=> S-Adenosyl-homocysteine + H+ + Anhalonine (rxn12092; conditional)
NADPH + gamma-Coniceine <=> NADP + Coniine (rxn12153; conditional)
O2 + Arachidonate => H2O + LTA4 (rxn12169; conditional)
H2O + (+)-Bornyl-diphosphate => PPi + H+ + d-Borneol (rxn12170; conditional)
UDP-glucose + Sinapate <=> UDP + 4-O-beta-D-Glucosyl-sinapate (rxn12174; conditional)
UDP-glucose + H+ + 4-Coumarate <=> UDP + p-Coumaroyl-D-glucose (rxn12175; conditional)
NAD + D-Gulitol <=> NADH + H+ + L-Fructose (rxn12177; conditional)
S-Adenosyl-L-methionine + N-Methylserotonin <=> S-Adenosyl-homocysteine + H+ + Bufotenin (rxn12178; conditional)
S-Adenosyl-L-methionine + 5-Hydroxyxanthotoxin <=> S-Adenosyl-homocysteine + H+ + Isopimpinellin (rxn12179; conditional)
2-Isopropylmalate <=> 3-Isopropylmalate (rxn12193; gapfilling)
2 O2 + 2 H+ + CoproporphyrinogenIII => 2 CO2 + 2 H2O2 + ProtoporphyrinogenIX (rxn12220; gapfilling)
O2 + 2 2-Octaprenylphenol => 2 2-Octaprenyl-6-hydroxyphenol (rxn12225; gapfilling)
ATP + CoA + Dihydrocaffeic acid => PPi + AMP + 3,4-dihydroxyphenylpropionyl-coa (rxn12227; gapfilling)
H2O + propane nitrile <=> propane amide (rxn12231; gapfilling)
NADH + O2 + H+ + Octane => H2O + NAD + 1-Octanol (rxn12233; gapfilling)
H2O + 4-hydroxybenzylacetate <=> Acetate + H+ + 4-Hydroxy-benzylalcohol (rxn12238; gapfilling)
H2O + H+ + 4-Coumaroyl-CoA <=> 4-hydroxyphenyl-beta-hydroxypropionyl-coa (rxn12247; gapfilling)
ATP + CoA + Glutarate => PPi + AMP + Glutaryl-CoA (rxn12263; gapfilling)
NAD + 3-Hydroxystearoyl-CoA <=> NADH + H+ + 3-Oxostearoyl-CoA (rxn12277; gapfilling)
0.5 O2 + 2-Nitropropane => H+ + Nitrite + Acetone (rxn12295; gapfilling)
H2O + ethylsalicylate <=> H+ + Ethanol + SALC (rxn12297; gapfilling)
NAD + Saligenin <=> NADH + H+ + Salicylaldehyde (rxn12298; gapfilling)
H2O + ATP + CO2 + AIR => ADP + Phosphate + 2 H+ + 5-phosphoribosyl-5-carboxyaminoimidazole (rxn12362; gapfilling)
NAD + Coniferol <=> NADH + H+ + Ferulaldehyde (rxn12675; gapfilling)
H2O + 4-Coumaroyl-CoA <=> Acetyl-CoA + p-Hydroxybenzaldehyde (rxn12676; gapfilling)
H+ + cis,cis-Muconate <=> mucolactone (rxn12678; gapfilling)
2 GSH + S-sulfocysteine <=> Sulfite + L-Cysteine + Oxidized glutathione (rxn12682; gapfilling)
0.5 O2 + Niacin => 6-Hydroxynicotinate (rxn12747; gapfilling)